Pathway figure: Targeting EZH2 in cancer
Paper: Targeting EZH2 in cancer. Kimberly H. Kim, et al. Nat Med. ;22(2):128-134. PMC4918227, F2
Automatic matches of the figure's words to Homo sapiens gene names (unchecked): KRAS, ACTL6B, HRAS, SMARCD1, NRAS, SMARCC1, SMARCE1, SMARCC2, SMARCD2, SMARCD3, SMARCA5, SMARCA1, ARID1A, ARID1B, SMARCA4, SMARCB1, EZH2, HLTF, SMARCA2, ACTL6A

Caption: a. The roles of EZH2 mediated transcriptional silencing are context specific. For cell types in which its hyperactivity drives oncogenesis, contributions from silencing of lineage specification genes, the tumor suppressor Rb and DNA repair genes have been identified. b. Cancers harboring SWI/SNF mutations and gain-of-function EZH2 mutations confer dependency on EZH2 inhibition. Early pre-clinical evidence suggests potential benefit of combination therapy with an EZH2 inhibitor. At least in the case of cancers driven by SWI/SNF mutation, Ras pathway mutations can confer resistance to EZH2 inhibition.
